Glycine and Serine Metabolism in Escherichia coli SE15
Subsystem of iECSF_1327, a genome-scale metabolic model of Escherichia coli SE15. It holds 14 reactions and 14 genes.

1. D-serine dehydrogenase
   NADP+ + D-Serine <=> 2-Aminomalonate semialdehyde + H+ + NADPH  (cytosol)
   Genes: ECSF_1434
   Rhea 30107, 30109; MetaNetX MNXR97797

2. L-serine dehydrogenase, EC 1.1.1.276
   NADP+ + L-Serine <=> 2-Aminomalonate semialdehyde + H+ + NADPH  (cytosol)
   Genes: ECSF_1434
   Rhea 21596, 21599; KEGG R06126; MetaNetX MNXR101242

3. Glycerate kinase, EC 2.7.1.31, 2.7.1.165
   ATP + (R)-Glycerate => D-Glycerate 2-phosphate + ADP + H+  (cytosol)
   Genes: ECSF_2960
   Rhea 27380, 27378; KEGG R08572; MetaNetX MNXR100329

4. N-methyltryptophan oxidase, EC 1.5.3.2
   N-Methyltryptophan + H2O + O2 => Formaldehyde + Hydrogen peroxide + L-Tryptophan  (cytosol)
   Genes: ECSF_0958
   Rhea 28009, 28008; MetaNetX MNXR101761

5. Phosphoglycerate dehydrogenase, EC 1.1.1.95
   3-Phospho-D-glycerate + NAD+ => 3-Phosphohydroxypyruvate + H+ + NADH  (cytosol)
   Genes: ECSF_2706
   Rhea 12644, 12643; KEGG R01513; MetaNetX MNXR102527

6. Phosphoserine transaminase, EC 2.6.1.52
   3-Phosphohydroxypyruvate + L-Glutamate => 2-Oxoglutarate + O-Phospho-L-serine  (cytosol)
   Genes: ECSF_0828
   Rhea 14331, 14329; KEGG R04173; MetaNetX MNXR103225

7. Phosphoserine phosphatase (L-serine), EC 3.1.3.3
   H2O + O-Phospho-L-serine => Phosphate + L-Serine  (cytosol)
   Genes: ECSF_4321
   Rhea 21208, 21211; KEGG R00582; MetaNetX MNXR103260

8. Glycine hydroxymethyltransferase, reversible, EC 2.1.2.1
   L-Serine + 5,6,7,8-Tetrahydrofolate <=> Glycine + H2O + 5,10-Methylenetetrahydrofolate  (cytosol)
   Genes: ECSF_2389
   Rhea 15481, 15483; KEGG R00945; MetaNetX MNXR100142

9. Glycine C-acetyltransferase, EC 2.3.1.29, 2.3.1.37
   Acetyl-CoA + Glycine <=> L-2-Amino-3-oxobutanoate + CoA  (cytosol)
   Genes: ECSF_3453
   Rhea 20736, 20737; KEGG R00371; MetaNetX MNXR100313

10. L-serine deaminase, EC 4.3.1.15, 4.3.1.19, 4.3.1.17
   L-Serine => Ammonium + Pyruvate  (cytosol)
   Genes: ECSF_2952 or ECSF_1670 or ECSF_1670 or ECSF_3553
   Rhea 19170, 19169; KEGG R00220, R00223; MetaNetX MNXR104339

11. Phospho-L-serine phosphatase (periplasmic), EC 3.1.3.3
   H2O + O-Phospho-L-serine => Phosphate + L-Serine  (periplasm)
   Genes: ECSF_3925
   Rhea 21208, 21211; KEGG R00582; MetaNetX MNXR103260

12. Sarcosine oxidase, EC 1.5.3.1
   H2O + O2 + Sarcosine => Formaldehyde + Glycine + Hydrogen peroxide  (cytosol)
   Genes: ECSF_0958
   Rhea 13315, 13314; KEGG R00610; MetaNetX MNXR104272

13. D-serine deaminase, EC 4.3.1.18
   D-Serine => Ammonium + Pyruvate  (cytosol)
   Genes: ECSF_2236
   Rhea 13980, 13979; KEGG R00221; MetaNetX MNXR104338

14. L-threonine dehydrogenase, EC 1.1.1.103
   NAD+ + L-Threonine => L-2-Amino-3-oxobutanoate + H+ + NADH  (cytosol)
   Genes: ECSF_3452
   Rhea 13161, 13164; KEGG R01465; MetaNetX MNXR103402